Organism: Clostridium bartlettii DSM 16795
Source: RegPrecise 3
Regulator type: RNA regulatory element
Size: 2 genes in 1 operons
Method: comparative genomics reconstruction; positions are relative to the first gene's start codon

Regulated operons:
- pheS-pheT. Element: AGAATTTACGGTGAA... at -303 (score 129). Genes: pheS (CLOBAR_01296): Phenylalanyl-tRNA synthetase alpha chain (EC 6.1.1.20); pheT (CLOBAR_01295): Phenylalanyl-tRNA synthetase beta chain (EC 6.1.1.20).

Regulon: T-box(Phe) regulon
Biological process: Amino acid metabolism
Effector: Phe-tRNA
Regulator family: RF00230
Regulog: T-box(Phe) - Clostridiaceae
